MNXR198446: reaction in the MetaNetX namespace

Reaction: Maleylacetate + H(+) + chloride = 5-chloro-3-oxoadipate
Mass and charge balanced.

The same reaction in each source database:
- ModelSEED rxn44247: 5-chloro-3-oxoadipate = H+ + Cl- + Maleylacetate
